EC 2.3.1.231: tRNA(Phe) {7-[3-amino-3-(methoxycarbonyl)propyl]wyosine(37)-N}-methoxycarbonyltransferase

Other names: tRNA-yW synthesizing enzyme-4
Class: Transferases (EC 2.-.-.-) > Acyltransferases (EC 2.3.-.-) > Transferring groups other than amino-acyl groups (EC 2.3.1.-)
Reaction catalysed:
- 7-[(3S)-(3-amino-3-methoxycarbonyl)propyl]wyosine(37) in tRNA(Phe) + S-adenosyl-L-methionine + CO2 = wybutosine(37) in tRNA(Phe) + S-adenosyl-L-homocysteine + 2 H(+)
Rhea reactions: 7-[(3S)-(3-amino-3-methoxycarbonyl)propyl]wyosine(37) in tRNA(Phe) + S-adenosyl-L-methionine + CO2 = wybutosine(37) in tRNA(Phe) + S-adenosyl-L-homocysteine + 2 H(+) (RHEA:37119)
Comments:
- The enzyme is found only in eukaryotes, where it is involved in the biosynthesis of wybutosine, a hypermodified tricyclic base found at position 37 of certain tRNAs.
- The modification is important for translational reading-frame maintenance.
- In some species that produce hydroxywybutosine the enzyme uses 7-[2-hydroxy-3-amino-3-(methoxycarbonyl)propyl]wyosine(37) in tRNA(Phe) as substrate.
- The enzyme also has the activity of EC 2.1.1.290.
Pathways recorded on its proteins:
- tRNA modification; wybutosine-tRNA(Phe) biosynthesis (14)

Swiss-Prot proteins (14 in 14 organisms):
- Aspergillus fumigatus (strain ATCC MYA-4609 / CBS 101355 / FGSC A1100 / Af293) (Neosartorya fumigata): ppm2 (Q4WVD1)
- Aspergillus nidulans (strain FGSC A4 / ATCC 38163 / CBS 112.46 / NRRL 194 / M139) (Emericella nidulans): ppm2 (Q5BH52)
- Aspergillus oryzae (strain ATCC 42149 / RIB 40) (Yellow koji mold): ppm2 (Q2U6D4)
- Candida albicans (strain SC5314 / ATCC MYA-2876) (Yeast): PPM2 (Q5A931)
- Candida glabrata (strain ATCC 2001 / BCRC 20586 / JCM 3761 / NBRC 0622 / NRRL Y-65 / CBS 138) (Yeast) (Nakaseomyces glabratus): PPM2 (Q6FXA5)
- Eremothecium gossypii (strain ATCC 10895 / CBS 109.51 / FGSC 9923 / NRRL Y-1056) (Yeast) (Ashbya gossypii): PPM2 (Q75AW4)
- Gibberella zeae (strain ATCC MYA-4620 / CBS 123657 / FGSC 9075 / NRRL 31084 / PH-1) (Wheat head blight fungus) (Fusarium graminearum): PPM2 (Q4IER0)
- Homo sapiens (Human): LCMT2 (O60294)
- Mus musculus (Mouse): Lcmt2 (Q8BYR1)
- Neurospora crassa (strain ATCC 24698 / 74-OR23-1A / CBS 708.71 / DSM 1257 / FGSC 987): lcm-2 (Q9P3K9)
- Rattus norvegicus (Rat): Lcmt2 (Q5XIA3)
- Saccharomyces cerevisiae (strain ATCC 204508 / S288c) (Baker's yeast): PPM2 (Q08282)
- Schizosaccharomyces pombe (strain 972 / ATCC 24843) (Fission yeast): ppm2 (O60157)
- Yarrowia lipolytica (strain CLIB 122 / E 150) (Yeast) (Candida lipolytica): PPM2 (Q6C3P4)
